# RFX1 (regulatory factor X1)

Organism: Homo sapiens
Source: PhosphoSitePlus regulatory sites

Modified sites with a known effect (2):
- S120 phosphorylation: SETVSEAsPGSTASQ | process: transcription, inhibited | PMID 26041775
- T124 phosphorylation: SEASPGStASQTGVP | process: transcription, inhibited | PMID 26041775

Protein type: DNA-binding
UniProt: P22670
